Caprolactam degradation (pathway)

ModelSEED model template for fungi. Each reaction is followed by the functional roles that bring it into a model.

H2O + Cylamic acid <=> Sulfate + Cyclohexanamine (rxn01866; conditional)
H2O + O2 + Cyclohexanamine <=> NH3 + H2O2 + Cyclohexanone (rxn01600; conditional)
NADH + H+ + Cyclohexanone <=> NAD + Hexalin (rxn01597; conditional)
  requires: cyclohexanol dehydrogenase (EC 1.1.1.245) OR aryl-alcohol dehydrogenase (EC 1.1.1.90)
NAD + trans-1,2-Cyclohexanediol <=> NADH + H+ + 2-Hydroxycyclohexan-1-one (rxn02348; conditional)
  requires: cyclohexane-1,2-diol dehydrogenase (EC 1.1.1.174)
NAD + 2-Hydroxycyclohexan-1-one <=> NADH + H+ + Cyclohexan-1,2-dione (rxn02347; conditional)
  requires: cyclohexane-1,2-diol dehydrogenase (EC 1.1.1.174)
H+ + 6-Oxohexanoate <=> H2O + Cyclohexan-1,2-dione (rxn03456; conditional)
H2O + epsilon-Caprolactam <=> Epsilcapramine (rxn03657; conditional)
2-Oxoglutarate + Epsilcapramine <=> L-Glutamate + 6-Oxohexanoate (rxn03797; conditional)
H2O + NADP + 6-Oxohexanoate <=> NADPH + 2 H+ + Adipate (rxn03455; conditional)
  requires: 6-oxohexanoate dehydrogenase (EC 1.2.1.63)
ATP + CoA + Adipate <=> PPi + AMP + Adipyl-CoA (rxn04753; conditional)
N-Cyclohexylformamide <=> H2O + Cyclohexyl isocyanide (rxn04023; conditional)
NAD + cis-Cyclohexane-1,2-diol <=> NADH + H+ + 2-Hydroxycyclohexan-1-one (rxn04471; conditional)
  requires: cyclohexane-1,2-diol dehydrogenase (EC 1.1.1.174)
NADPH + O2 + H+ + 2-Hydroxycyclohexan-1-one <=> H2O + NADP + 1-Oxa-2-oxo-3-hydroxycycloheptane (rxn04472; conditional)
H2O + N-Cyclohexylformamide <=> Formate + Cyclohexanamine (rxn04749; conditional)
FAD + Adipyl-CoA <=> FADH2 + 5-Carboxy-2-pentenoyl-CoA (rxn04752; conditional)
NADH + O2 + H+ + Cyclohexane <=> H2O + NAD + Hexalin (rxn04754; conditional)
NADPH + O2 + H+ + Cyclohexanone <=> H2O + NADP + 2-Oxepanone (rxn01598; conditional)
H2O + 2-Oxepanone <=> H+ + 6-Hydroxyhexanoate (rxn02663; conditional)
NADP + 6-Hydroxyhexanoate <=> NADPH + H+ + 6-Oxohexanoate (rxn03546; conditional)
  requires: alcohol dehydrogenase (NADP+) (EC 1.1.1.2)
NAD + 6-Hydroxyhexanoate <=> NADH + H+ + 6-Oxohexanoate (rxn03595; conditional)
  requires: 6-hydroxyhexanoate dehydrogenase (EC 1.1.1.258)